Pathway figure: Therapeutic Targeting of Rab GTPases: Relevance for Alzheimer’s Disease
Paper: Therapeutic Targeting of Rab GTPases: Relevance for Alzheimer’s Disease. Kate L. Jordan, et al. Biomedicines. 2022 May;10(5):1141. PMC9138223, F1

Caption: The Intracellular pathways and a selected number of Rab GTPases associated with the endoplasmic reticulum (ER), Golgi, trans-Golgi network (TGN), and endosomal pathways. Rab1 and Rab2 are localised to the ER and Golgi, and play a role in the ER to Golgi apparatus trafficking pathway, via the endoplasmic reticulum to Golgi intermediate compartment (ERGIC). Rab3 is localised to synaptic secretory vesicles (SV) and the plasma membrane and is involved in exocytosis and neurotransmitter release. Rab4 has a role in protein recycling and transport to the plasma membrane and is localised to early endosomes (EE). Rab5 is localised to the EE and aids its fusion and formation. Rab6 is involved with regulating intra-Golgi trafficking. Rab7 is localised to the late endosome (LE), lysosome (L), and autophagosomes (AP) and is involved in the maturation and transport between these vesicles. Rab8 is associated with exocytosis from the TGN to the plasma membrane, with localisation to the plasma membrane and SV. Rab10 is localised to the ER, Golgi, endosomes, and GLUT4 vesicles and is involved in ER dynamics, endocytosis, and trafficking to the plasma membrane. Rab11 is also localised to the Golgi, as well as the recycling endosome (RE) and EE. Rab13 is involved in the TGN and RE to plasma membrane transport pathway. Rab19 has been shown to localise to the Golgi, however there is little known about its role. Rab27 is involved in exocytosis, localising to SV. Rab29 and Rab39 are both localised to the Golgi. Rab32 localises to the ER and mitochondria, with a role in mitochondrial dynamics and autophagy. Rab35 localises to the plasma membrane, and is involved in endocytic recycling. Rabs more strongly associated with secretory pathways are shaded in blue while those more strongly associated with endosomal pathways are shown in red. Adapted with permission from Hutagalung et al. 2022, American Physiological Society [].
